# FSH signalling
Organism: Homo sapiens
Source: CellChatDB v2

Ligand -> receptor pairs (+ joins subunits):
FSHB -> FSHR (secreted signaling; KEGG: hsa04080)
CGA -> FSHR (secreted signaling; KEGG: hsa04080)

Ligand-side genes: CGA (Glycoprotein hormones alpha chain); FSHB (Follitropin subunit beta)
Receptor genes: FSHR (Follicle-stimulating hormone receptor)